Pathway figure: Electrocatalytic methane oxidation via integrated design of mechanism, microenvironment, and mass transfer
Paper: Electrocatalytic methane oxidation via integrated design of mechanism, microenvironment, and mass transfer. Hui-Jian Zhang, et al. Chem Sci. 2026 May 7;17(24). PMC13288077, F7

Caption: (a) Schematic of a contact-electrocatalysis system for methane oxidation driven by an ultrasonic field (mechanical field). (b) Generation of ROS in contact-electrocatalysis and the corresponding reaction pathway for methane conversion. Reproduced from ref. 66 with permission from Wiley-VCH GmbH, copyright 2024. (c) Schematic of the electrocatalytic methane conversion system in the aprotic ionic liquid [BMIM]BF4. Reproduced from ref. 67 with permission from Elsevier, copyright 2025. (d) Schematic of an integrated electrochemical system coupling CO2 reduction with CH4 oxidation. Reproduced from ref. 24 with permission from the Royal Society of Chemistry, copyright 2024. (e) Schematic of a solid oxide steam electrolyzer system for synergistic methane conversion and hydrogen production. Reproduced from ref. 25 with permission from Wiley-VCH GmbH, copyright 2025
